A KEGG ortholog group

Name of this ortholog: uncharacterized protein
KEGG ortholog K09745
